Relations of Homo sapiens TOPAZ1 in Comparative Toxicogenomics Database, through Pathway Commons

TOPAZ1 is affected by Aflatoxin B2 alpha [PMID 30157460]; Arsenic [PMID 25304211]; aflatoxin B1 [PMID 30157460]; benzo[a]pyrene [PMID 27901495, 30157460]; benzo[e]pyrene [PMID 30157460]; butanal [PMID 26079696]; methapyrilene [PMID 30157460].